Carbonic anhydrase 4 (gene CA4, UniProt Q95323, BMDBP01066)

Organism: Bos taurus
Type: enzyme
EC: 4.2.1.1
General function: Inorganic ion transport and metabolism
Specific function: Reversible hydration of carbon dioxide. May stimulate the sodium/bicarbonate transporter activity of SLC4A4 (By similarity).

Associated metabolites:
Zinc